A human signalling or metabolic network element (an asterisk marks a variant)

[Definition]
Ceramide -- UGCG -> GlcCer // GBA*

[Steps]
1. Ceramide (N-Acylsphingosine) is converted or moved to GlcCer (Glucosylceramide) by UGCG.
2. The mutant GBA* (GBA1*) fails to act on GlcCer.

[Variants]
2629v1 (GBA*)  GBA deficiency

[Metabolites]
N-Acylsphingosine (C00195)
Glucosylceramide (C01190)

[Genes]
UGCG; UDP-glucose ceramide glucosyltransferase (GeneID 7357)
GBA; glucosylceramidase beta (GeneID 2629)

Name of this network: Glucosylceramide synthesis in GBA deficiency
KEGG network element N00679, Homo sapiens
Type: Variant

[Network maps]
Sphingolipid degradation (nt06014)

[Diseases]
Sphingolipidosis (H00423)
Gaucher disease (H00126)

[References]
Koprivica V et al. Analysis and classification of 304 mutant alleles in patients with type 1 and type 3 Gaucher disease. Am J Hum Genet 66:1777-86 (2000) doi:10.1086/302925
